(2E)-Decenoyl-[acp] (cpd11475) in ModelSEED biochemistry

formula C21H37N2O8PRS, charge -2, mass 509.0; SMILES *SC(=O)/C=C/CCCCCCC

Synonyms: trans-2-Decenoyl-[acyl-carrier protein]; trans-Dec-2-enoyl-[acp]; trans-Dec-2-enoyl-[acyl-carrier protein]; trans-dec-2-enoyl-acp

KEGG C05754; BiGG tdec2eACP

Formed in:
- NAD + Decanoyl-ACP <=> NADH + 2 H+ + (2E)-Decenoyl-[acp] (rxn05327, EC 1.3.1.9, 2.3.1.86)
- (R)-3-Hydroxydecanoyl-[acyl-carrier protein] <=> H2O + H+ + (2E)-Decenoyl-[acp] (rxn05333, EC 2.3.1.85, 2.3.1.86)
- NADP + Decanoyl-ACP <=> NADPH + 2 H+ + (2E)-Decenoyl-[acp] (rxn05356, EC 1.3.1.10, 2.3.1.85)
- 3-hydroxydecanoyl-acp <=> H2O + (2E)-Decenoyl-[acp] (rxn12930)
- (3R)-hydroxydecanoyl-[ACP] <=> H2O + (2E)-Decenoyl-[acp] (rxn51452)
Consumed in:
- (2E)-Decenoyl-[acp] <=> cis-3-Decenoyl-[acyl-carrier protein] (rxn07455, EC 5.3.3.14)
- (2E)-Decenoyl-[acp] <=> cis-dec-3-enoyl-[acyl-carrier protein] (rxn09280)
- (2E)-Decenoyl-[acp] <=> (3Z)-decenoyl-[ACP] (rxn49555)